Ortholog: seizure protein 6
KEGG ortholog K24363
Symbol: SEZ6

Functional classification:
- KEGG Orthology (KO) > Brite Hierarchies > Protein families: signaling and cellular processes > Domain-containing proteins not elsewhere classified
- Domain-containing proteins not elsewhere classified > Other domain-containing proteins > CUB domain-containing proteins

Genes in model organisms:
- Homo sapiens (human): SEZ6, SEZ6L, SEZ6L2
- Mus musculus (house mouse): Sez6, Sez6l2, Sez6l
- Rattus norvegicus (rat): Sez6, Sez6l, Sez6l2
- Danio rerio (zebrafish): sez6l, sez6b, sez6l2, sez6a

References:
- Shimizu-Nishikawa K et al. Cloning and characterization of seizure-related gene, SEZ-6. Biochem Biophys Res Commun 216:382-9 (1995) PMID:7488116
- Miyazaki T et al. Disturbance of cerebellar synaptic maturation in mutant mice lacking BSRPs, a novel brain-specific receptor-like protein family. FEBS Lett 580:4057-64 (2006) doi:10.1016/j.febslet.2006.06.043
